Target: SAMD13
Organism: Homo sapiens
Identifier: Q5VXD3
Protein name: Sterile alpha motif domain-containing protein 13

Regulation collected from pathway and interaction resources:
- AR (Androgen receptor) regulates transcription of SAMD13 [HTRIdb; PMID 20610535]
- FOXP3 (Forkhead box protein P3) regulates transcription of SAMD13 [HTRIdb; PMID 20554955]

Intercellular roles and location: intracellular